Pathway figure: Diagram highlights the distinct mechanisms by which EA and MA modulate hypothalamic function in PCOS
Paper: Distinct mechanisms of electroacupuncture and manual acupuncture in modulating hypothalamic GnRH–tanycyte unit function of polycystic ovary syndrome. Yu Wang, et al. Chin Med. 2025;20(NA). PMC11796190, F7
Automatic matches of the figure's words to Homo sapiens gene names (unchecked): SP6, ITGB1, TGFBR1, SMAD2

Caption: The diagram highlights the distinct mechanisms by which EA and MA modulate hypothalamic function in PCOS. EA primarily targets the GnRH–tanycyte unit, regulating Itgb1 and the FAK/TGF-βR1/Smad2 signaling pathway to maintain endocrine homeostasis. In contrast, MA predominantly influences neurotransmitter release and synaptic activity within the hypothalamus
